Flavanone Biosynthesis (MetaCyc pathway class)

ModelSEED biochemistry holds 21 reactions in this class.

Broader classes: Flavonoid Biosynthesis; Phenylpropanoid Derivative Biosynthesis; Secondary Metabolite Biosynthesis

Narrower classes: Flavonoid Phytoalexin Biosynthesis

Pathways whose reactions all fall in this class (5):
- hesperitin glycoside biosynthesis (5 reactions)
- naringenin C-glucosylation (9 reactions)
- naringenin glycoside biosynthesis (4 reactions)
- ponciretin biosynthesis (2 reactions)
- sakuranetin biosynthesis (1 reactions)